CM_PM19804630_MB6::Activation_Raf1 (Virtual Cell model, repository virtualcell/modelbricks-webapp)

cloned from 'Agarwal CM_PM######_MB6::Orton2009 - ModelBrick_Raf1' owned by user savi06
cloned from 'Orton2009 - ModelBrick_Raf1' owned by user mblinov
cloned from 'Orton2009 - ModelBrick_Raf1' owned by user cab15130


Species
- species_4: symbol Ras_act; initial 0
- species_6: symbol Raf1_act; initial 0
- species_7: symbol Raf1; initial 120000
- species_16: symbol Akt_act; initial 0
- species_27: symbol Raf1PPtase; initial 120000

Reactions
1. Raf1_Activation: species_7 => species_6
   modifier: species_4 (raises the rate)
   rate = (Kcat * Ras_act * Raf1 / (km + Raf1))
   with km = 62464.6 mmol.ml-1, Kcat = 0.884096 min-1
   in cell
2. Raf1_Deactivation: species_6 => species_7
   modifier: species_27 (raises the rate)
   rate = (Kcat * Raf1PPtase * Raf1_act / (km + Raf1_act))
   with km = 1061.71 mmol.ml-1, Kcat = 0.126329 min-1
   in cell
3. Raf1_Deactivation_Akt: species_6 => species_7
   modifier: species_16 (raises the rate)
   rate = (Kcat * Akt_act * Raf1_act / (km + Raf1_act))
   with km = 119355 mmol.ml-1, Kcat = 15.1212 min-1
   in cell